adipor1b (ZFIN:ZDB-GENE-040426-2896)
Organism: Danio rerio
Type: Gene Ontology causal activity model

Annotated activities:
- adipor1b acts causally upstream of or within retinal rod cell development [PMID 27655171]